Kinetic measurements of one enzymatic reaction
Homo sapiens: calcidiol 1-monooxygenase (EC 1.14.15.18), CYP27B1 (O15528). Source: Enzymatic properties of human 25-hydroxyvitamin D3 1alpha-hydroxylase coexpression with adrenodoxin and NADPH-adrenodoxin reductase in Escherichia coli (PMID 10518789).
  - forward direction; rate law Michaelis-Menten; recombinant; 37 °C; concentration(NADPH) 0.0005 M, Vmax 5.333e-11 ± 2.333e-11 mol s^-1 g^-1, Vmax/Km(Secalciferol) 4.833e-05 l g^-1 s^-1, Km(Secalciferol) 1.1e-06 ± 3e-07 M, concentration(Secalciferol) 5e-07 to 8e-06 M
Mus musculus: calcidiol 1-monooxygenase (EC 1.14.15.18), Cyp27b1 (O35084). Source: Enzymatic properties of mouse 25-hydroxyvitamin D3 1 alpha-hydroxylase expressed in Escherichia coli (PMID 10092858).
  - forward direction; tissue kidney; rate law Michaelis-Menten; recombinant; 37 °C; Km(Secalciferol) 1.3e-06 ± 1e-07 M, Vmax 2.783e-10 mol s^-1 g^-1, concentration(Secalciferol) 5e-07 to 8e-06 M, concentration(NADPH) 0.0005 M
  - forward direction; tissue kidney

Reaction: H+ + NADPH + O2 + Secalciferol <-> H2O + NADP+ + Calcitetrol (SABIO-RK)